Text mining of the figure suggests these Homo sapiens genes: BMPR1A, BMP2, SMAD5, SMAD1, ID3, ID1, ID2, SMAD6, HEY, APC, GSK3B, TSC1, PTEN, RHEB, MTOR, RICTOR, NANOG, SOX2

Caption: Signaling of the PTEN–PI3K and the BMPR1A pathway. A diagram of the PI3K and BMP/SMAD signaling pathways. BMP binding to BMPR complex causes BMPR1A activation and SMAD phosphorylation, nuclear translocation and transcription of SMAD target genes. BMPR1A signaling intersects with Wnt signaling by blocking ß-catenin activation and preventing Wnt target gene expression. PTEN controls the levels of PIP3, a key mediator of the PI3K–AKT–mTOR signaling pathway that regulates cell proliferation and survival. The complex intersection of signaling pathways at multiple levels of cell cycle control explains the synergistic defect caused by loss of BMPR1A and PTEN in chromosome 10 microdeletions. Therapeutic interference with this dysregulated signaling can be achieved via inhibition of several kinases that mediate the PI3K signaling pathway (including mTOR, AKT or PI3K inhibitors).
Paper: mTOR inhibitors reduce enteropathy, intestinal bleeding and colectomy rate in patients with juvenile polyposis of infancy with PTEN-BMPR1A deletion. Henry Taylor, et al. Hum Mol Genet. 2021 Jul 15;30(14):1273-1282. PMC8804886, F5
Pathway figure: mTOR inhibitors reduce enteropathy, intestinal bleeding and colectomy rate in patients with juvenile polyposis of infancy with PTEN-BMPR1A deletion
